Reactions and enzymes of one metabolic pathway
1. beta-carotene + 2 reduced ferredoxin [iron-sulfur] cluster + H+ + O2 = beta-cryptoxanthin + 2 oxidized ferredoxin [iron-sulfur] cluster + H2O
   enzyme:  (EC 1.14.13); beta-carotene 3-hydroxylase (EC 1.14.15.24) [Arabidopsis thaliana BETA-OHASE 1, BETA-OHASE 2]; no enzyme assigned;  (EC 1.14)
   note: the first step of two-step reaction (see R09747, R07558+R07559); Requires ferredoxin and Fe(II). Also acts on other carotenoids with a β-end group. In some species canthaxanthin is the preferred substrate.  The enzyme catalyzes two successive reactions. The overall reaction is  |FRAME: RXN1F-152|; natural substrates, generic, protein
   ids: KEGG R07558; MetaCyc RXN-8025; BRENDA BR49602
2. beta-carotene + 2 reduced acceptor + 2 O2 = echinenone + 2 acceptor + 3 H2O
   enzyme: beta-carotene 4-ketolase (EC 1.14.99.63)
   note: natural substrates, generic
   ids: KEGG R05345; MetaCyc RXN-8184; BRENDA BR52476
3. beta-cryptoxanthin + 2 reduced ferredoxin [iron-sulfur] cluster + H+ + O2 = zeaxanthin + 2 oxidized ferredoxin [iron-sulfur] cluster + H2O
   enzyme: no enzyme assigned;  (EC 1.14);  (EC 1.14.13); beta-carotene 3-hydroxylase (EC 1.14.15.24) [Arabidopsis thaliana BETA-OHASE 1, BETA-OHASE 2]
   note: the second step of two-step reaction (see R09747, R07558+R07559); Requires ferredoxin and Fe(II). Also acts on other carotenoids with a β-end group. In some species canthaxanthin is the preferred substrate.  The enzyme catalyzes two successive reactions. The overall reaction is  |FRAME: RXN1F-152|; natural substrates, generic, protein
   ids: KEGG R07559; MetaCyc RXN-8026; BRENDA BR49603
4. canthaxanthin + 2 reduced ferredoxin [iron-sulfur] cluster + H+ + O2 = adonirubin + 2 oxidized ferredoxin [iron-sulfur] cluster + H2O
   enzyme: beta-carotene 3-hydroxylase (EC 1.14.15.24) [Arabidopsis thaliana BETA-OHASE 1, BETA-OHASE 2]; no enzyme assigned
   note: beta-carotene hydroxylase(crtZ); natural substrates, generic, protein
   ids: KEGG R07568; MetaCyc RXN-8186; BRENDA BS416742,BS416744
5. phoenicoxanthin + 4 reduced ferredoxin [iron-sulfur] cluster + 2 H+ + 2 O2 = astaxanthin + 4 oxidized ferredoxin [iron-sulfur] cluster + 2 H2O
   enzyme: no enzyme assigned; beta-carotene 3-hydroxylase (EC 1.14.15.24) [Arabidopsis thaliana BETA-OHASE 1, BETA-OHASE 2]
   note: beta-carotene hydroxylase(crtZ); natural substrates, generic, protein
   ids: KEGG R07572; MetaCyc RXN-8187; BRENDA BS417476
6. echinenone + 2 reduced acceptor + 2 O2 = canthaxanthin + 2 acceptor + 3 H2O
   enzyme: beta-carotene 4-ketolase (EC 1.14.99.63)
   note: natural substrates, generic
   ids: KEGG R07563; MetaCyc RXN-8185; BRENDA BR52477
7. zeaxanthin + 2 reduced acceptor + 2 O2 = adonixanthin + 2 acceptor + 3 H2O
   enzyme: zeaxanthin 4-ketolase (EC 1.14.99.64)
   note: beta-carotene ketolase(crtW); natural substrates, generic
   ids: KEGG R07571; MetaCyc RXN-8189; BRENDA BR52478
8. adonixanthin + 2 reduced acceptor + 2 O2 = (3S,3'S)-astaxanthin + 2 acceptor + 3 H2O
   enzyme: beta-carotene 4-ketolase (EC 1.14.99.63); zeaxanthin 4-ketolase (EC 1.14.99.64)
   note: beta-carotene ketolase(crtW); natural substrates, generic
   ids: KEGG R07573; MetaCyc RXN-8190; BRENDA BR52479,BS444207
9. 3'-Hydroxyechinenone + 2 Reduced acceptor + 2 Oxygen <=> Phoenicoxanthin + 2 Acceptor + 3 H2O
   enzyme: beta-carotene 4-ketolase (EC 1.14.99.63); zeaxanthin 4-ketolase (EC 1.14.99.64)
   note: beta-carotene ketolase(crtW); natural substrates, generic
   ids: KEGG R07566,R07567; MetaCyc RXN-8215
10. echinenone + dioxygen + reduced two electron carrier = 3-hydroxyechinenone + H2O + oxidized electron carrier
   enzyme: beta-carotene 3-hydroxylase (EC 1.14.15.24) [Arabidopsis thaliana BETA-OHASE 1, BETA-OHASE 2]
   note: natural substrates, generic
   ids: MetaCyc RXN-8214
Gene names in square brackets are Swiss-Prot proteins with that EC number.

Pathway: astaxanthin biosynthesis (bacteria, fungi, algae) (MetaCyc pathway; reactions matched in BKMS-react)